Possible Homo sapiens genes, matched automatically to the figure's text: TP53, TP63, TP73, UBE3A, RB1, E2F1, E2F2, E2F3, E2F4, E2F5, E2F6, E2F7, E2F8, CTLA4, CD274, PDCD1, RPL17, VEGFA, VEGFB, VEGFC, VEGFD, PGF, MMP1, MMP2, MMP3, MMP7, MMP8, MMP9, MMP10, MMP11, MMP12, MMP13, MMP14, MMP15, MMP16, MMP17, MMP19, MMP20, MMP21, MMP23B, MMP24, MMP25, MMP26, MMP27, MMP28

Caption: Molecular mechanisms of HPV infection leading to cervical cancer. (A) HPV infects cervical epithelial basal cells, with its DNA entering the nucleus via microinjuries. HPV DNA integrates into fragile host genome sites, disrupting the E2 gene and causing persistent overexpression of the E6/E7 oncogenes. (B) E6 binds to the tumor suppressor p53, recruiting the E6AP ubiquitin ligase to degrade p53 via the ubiquitin–proteasome pathway. E7 degrades retinoblastoma protein (pRb), releasing the transcription factor E2F to relieve G1/S arrest, leading to cell cycle dysregulation and excessive proliferation. (C) HPV immune evasion mechanisms. HPV-infected cells overexpress PD-L1, PD-1, and CTLA-4, which inhibits T-cell activity upon binding. Proinflammatory factors (TGF-β and IL-10) increase while anti-inflammatory factors decrease, suppressing antiviral immunity. (D) Hypoxia activates HIF-1α to promote VEGF secretion, stimulating angiogenesis and tumor metastasis. Tumor-associated macrophages (TAMs) secrete MMPs and LOX to degrade the extracellular matrix (ECM), facilitating cancer cell spread
Paper: Precision theranostics in cervical Cancer: Harnessing stimuli-responsive hydrogels for tumor microenvironment-targeted therapy and diagnosis. Yu Zhang, et al. Mater Today Bio. 2025 Dec;35(NA). PMC12590152, F1
Pathway figure: Molecular mechanisms of HPV infection leading to cervical cancer
